Rpl18a: innate immunity interactions
Curated in InnateDB. Organism: Mus musculus.

Eed interacts with Rpl18a (physical association). coimmunoprecipitation, stem cell, embryo, PMID 24457600; affinity chromatography technology, PMID 24457600